Pathway figure: Complexity of the CD28/CD152–B7-1/B7-2 T-cell costimulatory pathway
Paper: Finally, CTLA4Ig graduates to the clinic. Mohamed H. Sayegh. J Clin Invest. 1999 May 1;103(9):1223-1225. PMC408363, Figure 1
Automatic matches of the figure's words to Homo sapiens gene names (unchecked): CD28, APC, CTLA4

Caption: Complexity of the CD28/CD152–B7-1/B7-2 T-cell costimulatory pathway. After antigenic stimulation (delivery of signal one through the T-cell receptor; not shown here), CD28, expressed on resting T cells, interacts with B7-2, and later with B7-1, both expressed on APCs. This results in transduction of a positive costimulatory signal to the T cell, culminating in cytokine production, clonal expansion, and prevention of anergy and cell death, thus promoting cell survival. Activated T cells then express CTLA4, a molecule that is highly homologous to CD28 but upon interaction with B7-1/B7-2 delivers a negative signal to the T cell, resulting in inhibition of cytokine production and cell cycle progression arrest, thus physiologically terminating immune responses. The use of biologic agents, such as anti-B7 monoclonal antibodies or CTLA4Ig, to block B7 binding to CD28 results in T-cell anergy in vitro, and in anergy, deletion, or induction of regulatory T cells in vivo ().
